Pathway figure: Potential role for Akt/FOXO signalling in both protein loss and the impairment of muscle carbohydrate oxidation during sepsis in rodent skeletal muscle
Paper: A potential role for Akt/FOXO signalling in both protein loss and the impairment of muscle carbohydrate oxidation during sepsis in rodent skeletal muscle. Hannah Crossland, et al. J Physiol. 2008 Nov 15;586(Pt 22):5589-5600. PMC2655379, F8
Candidate Homo sapiens genes, from OCR of the figure and alias matching: IGF1, IRS1, AKT1, PDK4, PDC

Caption: A, in a non-catabolic state, stimulation with growth factors, such as insulin-like growth factor-1 (IGF-1), and hormones, such as insulin, leads to the activation of the phosphatidylinositol-3 kinase (PI3K)/Akt signalling cascade. Phosphorylation of Forkhead box O (FOXO) 1 or 3 by Akt1 leads to their exclusion from the nucleus, and a reduction in the expression of key genes involved in protein degradation, namely muscle atrophy F-box (MAFbx) and muscle RING finger 1 (MuRF1), and regulation of carbohydrate oxidation (pyruvate dehydrogenase kinase 4 (PDK4)). B, during LPS-induced endotoxaemia, Akt1 is in a predominantly dephosphorylated/inactive state, possibly due to elevated cytokine levels, such as tumour necrosis factor-α (TNF-α). This enables FOXO factors to up-regulate MAFbx and MuRF1 expression, promoting ubiquitin-proteasome pathway (UPP)-mediated protein degradation, as well as PDK4, causing inhibition of the pyruvate dehydrogenase complex (PDC), down-regulation of carbohydrate oxidation, and potentially inducing insulin resistance.
